Ortholog: transcriptional regulator of arginine metabolism
KEGG ortholog K03402
Symbol: argR, ahrC

[Functional classification]
- KEGG Orthology (KO) > Brite Hierarchies > Protein families: genetic information processing > Transcription factors
- Transcription factors > Prokaryotic type > Other transcription factors > Others

[Genes in model organisms]
- Escherichia coli K-12 MG1655: argR
- Bacillus subtilis subsp. subtilis 168: ahrC
- Mycobacterium tuberculosis H37Rv: argR

[Cross-references]
- COG: COG1438

[References]
- Lu CD et al. Characterization of the arginine repressor from Salmonella typhimurium and its interactions with the carAB operator. J Mol Biol 225:11-24 (1992) PMID:1583685
